alternariol monomethyl ether
Bos taurus, Comparative Toxicogenomics Database, MeSH C018206

Alternariol monomethyl ether results in decreased activity of protein:
- XDH (PMID 35430257)
